germacrene C synthase
KEGG ortholog K15802
Symbol: SSTLE1
EC: 4.2.3.60

Reactions catalysed
- trans,trans-Farnesyl diphosphate <=> Germacrene C + Diphosphate (R09624)

Pathways
- Sesquiterpenoid and triterpenoid biosynthesis (map00909)

Functional classification
- Enzymes > 4. Lyases > 4.2  Carbon-oxygen lyases > 4.2.3  Acting on phosphates > 4.2.3.60  germacrene C synthase

Cross-references
- RN: R09624
- GO: 0102904

References
- Colby SM et al. Germacrene C synthase from Lycopersicon esculentum cv. VFNT cherry tomato: cDNA isolation, characterization, and bacterial expression of the multiple product sesquiterpene cyclase. Proc Natl Acad Sci U S A 95:2216-21 (1998) PMID:9482865
